Subunit: TRIP13
Organism: Homo sapiens

Complexes listed under this subunit:
- MAD2L1BP, TRIP13 [KEGG-MEDICUS]